SMC3 (structural maintenance of chromosomes 3)
Signalling relations curated in SPIKE. Organism: Homo sapiens.

- Member of: Cohesin (myotic) (complex); Cohesin (complex); Cohesin Complex (complex)
- Upstream: CK2 activates (+) SMC3 by phosphorylation [Luo 2008, PMID 18442975]
- Upstream: ATM activates (+) SMC3 by phosphorylation [Matsuoka 2007, PMID 17525332] [Luo 2008, PMID 18442975]
- Upstream: ATR regulates (effect not stated) SMC3 by phosphorylation. QIN [Mu 2007, PMID 17478428]
- Upstream: ESCO1 activates (+) SMC3 by acetylation [Zhang 2008, PMID 18614053]
- Interacts with: STAG2 (Y2H) [PMID 17145710, 17962804]; APC (Y2H) [PMID 20936779]; NEK6 (IP) [PMID 17353931]; CASP4 (IP) [PMID 17353931]; MAGED1 (IP) [PMID 17353931]; WAPL (Y2H) [PMID 17145710]; STAG1 (Y2H) [PMID 17145710, 17962804]; CEP63 (Y2H) [PMID 17145710]; CDK4 (IP) [PMID 17353931]; KIFAP3 (IP) [PMID 16713569]; BECN1 (IP) [PMID 20562859]; NRBF2 (IP) [PMID 20562859]; RAD21 (Y2H) [PMID 17145710]; SMC1A (Y2H) [PMID 17145710]